UDP-2-N,3-O-bis[(3R)-3-hydroxyacyl]-alpha-D-glucosamine (cpd43643) in ModelSEED biochemistry

formula C23H33N3O20P2R2, charge -2; SMILES *C[C@@H](O)CC(=O)N[C@H]1[C@@H](OP(=O)([O-])OP(=O)([O-])OC[C@H]2O[C@@H](n3ccc(=O)[nH]c3=O)[C@H](O)[C@@H]2O)O[C@H](CO)[C@@H](O)[C@@H]1OC(=O)C[C@H](O)C*

Synonyms: UDP-2-N-[(3R)-3-hydroxyacyl]-3-O-[(3R)-3-hydroxyacyl]-alpha-D-glucosamine

MetaCyc UDP-2N-3R-hydroxyacyl-3O-3R-hydroxyacyl-GlcN

Formed in:
- (R)-3-Hydroxyacyl-[acyl-carrier protein] + UDP-3-O-[(3R)-3-hydroxyacyl]-alpha-D-glucosamine <=> H+ + ACP + UDP-2-N,3-O-bis[(3R)-3-hydroxyacyl]-alpha-D-glucosamine (rxn57442)
Consumed in:
- H2O + UDP-2-N,3-O-bis[(3R)-3-hydroxyacyl]-alpha-D-glucosamine <=> 2 H+ + UMP + a lipid X (rxn57614)
- UDP-2-N,3-O-bis[(3R)-3-hydroxyacyl]-alpha-D-glucosamine + a lipid X <=> UDP + H+ + a lipid A disaccharide (rxn59404)